MNXR167339: reaction in the MetaNetX namespace

Reaction: (6Z)-octadecenoyl-CoA + 1-(9Z-octadecenoyl)-sn-glycero-3-phosphate = 1-(9Z)-octadecenoyl-2-(6Z)-octadecenoyl-sn-glycero-3-phosphate + CoA
Mass and charge balanced.
Compounds:
- (6Z)-octadecenoyl-CoA (MNXM146699; chebi:75123), C39H64N7O17P3S, charge -4, SMILES CCCCCCCCCCC/C=C\CCCCC(=O)SCCNC(=O)CCNC(=O)[C@H](O)C(C)(C)COP(=O)([O-])OP(=O)([O-])OC[C@H]1O[C@@H](N2C=NC3=C2N=CN=C3N)[C@H](O)[C@@H]1OP(=O)([O-])[O-]
- 1-(9Z-octadecenoyl)-sn-glycero-3-phosphate (MNXM734215; chebi:74544), C21H39O7P, charge -2, SMILES CCCCCCCC/C=C\CCCCCCCC(=O)OC[C@@H](O)COP(=O)([O-])[O-]
- 1-(9Z)-octadecenoyl-2-(6Z)-octadecenoyl-sn-glycero-3-phosphate (MNXM146767; chebi:75124), C39H71O8P, charge -2, SMILES CCCCCCCC/C=C\CCCCCCCC(=O)OC[C@H](COP(=O)([O-])[O-])OC(=O)CCCC/C=C\CCCCCCCCCCC
- CoA (MNXM727276; chebi:57287), C21H32N7O16P3S, charge -4, SMILES CC(C)(COP(=O)([O-])OP(=O)([O-])OC[C@H]1O[C@@H](N2C=NC3=C2N=CN=C3N)[C@H](O)[C@@H]1OP(=O)([O-])[O-])[C@@H](O)C(=O)NCCC(=O)NCCS

The same reaction in each source database:
- Rhea 37607: (6Z)-octadecenoyl-CoA + 1-(9Z-octadecenoyl)-sn-glycero-3-phosphate = 1-(9Z)-octadecenoyl-2-(6Z)-octadecenoyl-sn-glycero-3-phosphate + CoA
